2-[4-(methylsulfanyl)butyl]-thiohydroximate-O-sulfate (cpd33259) in ModelSEED biochemistry

formula C6H11NO4S3, charge -2, mass 258.345; SMILES CSCCCCC(=S)[N-]OS(=O)(=O)[O-]; InChIKey ZOWPTNMJURKTDF-UHFFFAOYSA-L

Synonyms: (Z)-4-methylsulfanylbutyl-N-(sulfonatooxy)methanimidothioate; 2-[4-(methylthio)butyl]-thiohydroximate-O-sulfate; 4-(methylsulfanyl)-N-(sulfonatooxy)butanimidothioic acid

MetaCyc CPD-19503; ChEBI 183222

Formed in:
- H2O + Glucoerucin <=> D-Glucose + H+ + 2-[4-(methylsulfanyl)butyl]-thiohydroximate-O-sulfate (rxn48089)
Consumed in:
- 2-[4-(methylsulfanyl)butyl]-thiohydroximate-O-sulfate => Sulfate + S + 5-(methylsulfanyl)pentanenitrile (rxn47855)
- 2-[4-(methylsulfanyl)butyl]-thiohydroximate-O-sulfate => Sulfate + 4-methylsulfanylbutyl isothionate (rxn56692)